Organism: Homo sapiens
Category: Metabolite Pathway / Drug Action

Proteins
Nuclear factor NF-kappa-B p105 subunit (NFKB1, P19838); Inositol 1,4,5-trisphosphate receptor type 1 (ITPR1, Q14643); Protein kinase C alpha type (PRKCA, P17252); Voltage-dependent P/Q-type calcium channel subunit alpha-1A (CACNA1A, O00555); Voltage-dependent L-type calcium channel subunit beta-1 (CACNB1, Q02641); Voltage-dependent calcium channel subunit alpha-2/delta-2 (CACNA2D2, Q9NY47); Histamine H1 receptor (HRH1, P35367); Phospholipase

Genes in the diagram
PRKCB, GNAQ, PLCB1

Compounds and other labels in the diagram
Antigen; Calcium; diacylglycerol; Histamine; Inhibition; Inositol 1,4,5-trisphosphate; Phosphatidylinositol 4,5-bisphosphate; Protein; Terfenadine

Summary
Terfenadine is an antihistamine for the treatment of allergy symptoms. H1-antihistamines interfere with the agonist action of histamine at the H1 receptor and are administered to attenuate inflammatory process in order to treat conditions such as allergic rhinitis, allergic conjunctivitis, and urticaria. H1-antihistamines act on H1 receptors in T-cells to inhibit the immune response, in blood vessels to constrict dilated blood vessels, and in smooth muscles of lungs and intestines to relax those muscles. H1-antihistamines interfere with the agonist action of histamine at the H1 receptor and are administered to attenuate inflammatory process in order to treat conditions such as allergic rhinitis, allergic conjunctivitis, and urticaria. Reducing the activity of the NF-κB immune response transcription factor through the phospholipase C and the phosphatidylinositol (PIP2) signalling pathways also decreases antigen presentation and the expression of pro-inflammatory cytokines, cell adhesion molecules, and chemotactic factors. Furthermore, lowering calcium ion concentration leads to increased mast cell stability which reduces further histamine release. First-generation antihistamines readily cross the blood-brain barrier and cause sedation and other adverse central nervous system (CNS) effects (e.g. nervousness and insomnia). Second-generation antihistamines are more selective for H1-receptors of the peripheral nervous system (PNS) and do not cross the blood-brain barrier. Consequently, these newer drugs elicit fewer adverse drug reactions.

References
PMID 22035879, PMID 7913608, PMID 2174351, PMID 29126136, PMID 11118617, PMID 10760467, PMID 9628581, PMID 7945203, PMID 7852357, PMID 7500840, PMID 11176968, PMID 10049321, PMID 8898206, PMID 1385409, PMID 1309651, PMID 7916667, PMID 9880589, PMID 10766861

Pathway: Terfenadine H1-Antihistamine Immune Response Action Pathway (SMP0175125, PW176812)